Reaction: dTDP-2-deoxy-beta-L-fucose + Idarubicin = 2-Deoxy-fucosyl-idarubicin + dTDP
Not balanced or not checked.

The same reaction in each source database:
- SABIO-RK: dTDP-2-deoxy-beta-L-fucose + Idarubicin = dTDP + 2-Deoxy-fucosyl-idarubicin

Names: aclacinomycin-T 2-deoxy-L-fucose transferase
EC numbers: 2.4.1.327 (aclacinomycin-T 2-deoxy-L-fucose transferase)
Source identifiers: SABIO-RK 14530
MetaNetX MNXR172385
